Relations of Homo sapiens LINC03020 in Comparative Toxicogenomics Database, through Pathway Commons

LINC03020 is affected by silicon dioxide [PMID 34973136].